glyceryl 2-arachidonate
Caenorhabditis elegans, Comparative Toxicogenomics Database, MeSH C094503

Interactions in context:
- DOP-3 protein results in increased susceptibility to glyceryl 2-arachidonate (PMID 30886012)
- glyceryl 2-arachidonate binds to and results in increased activity of NPR-19 protein (PMID 28188220)
- glyceryl 2-arachidonate binds to and results in increased activity of OCTR-1 protein (PMID 28188220)

Effects on cell and tissue processes:
- glyceryl 2-arachidonate results in increased backward locomotion, in Body Regions (PMID 30886012)
- MOD-1 protein affects the reaction [glyceryl 2-arachidonate results in increased backward locomotion], in Body Regions (PMID 30886012)
- TPH-1 protein affects the reaction [glyceryl 2-arachidonate results in increased backward locomotion], in Body Regions (PMID 30886012)
- glyceryl 2-arachidonate results in decreased behavioral response to chemical pain, in Body Regions (PMID 28188220)
- NPR-19 gene mutant form inhibits the reaction [glyceryl 2-arachidonate results in decreased behavioral response to chemical pain], in Body Regions (PMID 28188220)
- OCTR-1 gene mutant form inhibits the reaction [glyceryl 2-arachidonate results in decreased behavioral response to chemical pain], in Body Regions (PMID 28188220)
- SER-4 gene mutant form inhibits the reaction [glyceryl 2-arachidonate results in decreased behavioral response to chemical pain], in Body Regions (PMID 28188220)
- 2-aminoethoxydiphenyl borate inhibits the reaction [glyceryl 2-arachidonate results in decreased forward locomotion], in Body Regions (PMID 30886012)
- CAT-1 protein affects the reaction [glyceryl 2-arachidonate results in decreased forward locomotion], in Body Regions (PMID 30886012)
- CAT-2 protein affects the reaction [glyceryl 2-arachidonate results in decreased forward locomotion], in Body Regions (PMID 30886012)
- CAT-4 protein affects the reaction [glyceryl 2-arachidonate results in decreased forward locomotion], in Body Regions (PMID 30886012)
- DOP-1 protein affects the reaction [glyceryl 2-arachidonate results in decreased forward locomotion], in Body Regions (PMID 30886012)
- DOP-2 protein affects the reaction [glyceryl 2-arachidonate results in decreased forward locomotion], in Body Regions (PMID 30886012)
- DOP-3 protein affects the reaction [glyceryl 2-arachidonate results in decreased forward locomotion], in Body Regions (PMID 30886012)
- DOP-4 protein affects the reaction [glyceryl 2-arachidonate results in decreased forward locomotion], in Body Regions (PMID 30886012)
- Dopamine inhibits the reaction [CAT-4 protein affects the reaction [glyceryl 2-arachidonate results in decreased forward locomotion]], in Body Regions (PMID 30886012)
- glyceryl 2-arachidonate results in decreased forward locomotion, in Body Regions (PMID 30886012)
- JZL 184 promotes the reaction [glyceryl 2-arachidonate results in decreased forward locomotion], in Body Regions (PMID 30886012)
- MOD-1 protein affects the reaction [glyceryl 2-arachidonate results in decreased forward locomotion], in Body Regions (PMID 30886012)
- OSM-9 protein affects the reaction [glyceryl 2-arachidonate results in decreased forward locomotion], in Body Regions (PMID 30886012)
- SER-1 protein affects the reaction [glyceryl 2-arachidonate results in decreased forward locomotion], in Body Regions (PMID 30886012)
- SER-4 protein affects the reaction [glyceryl 2-arachidonate results in decreased forward locomotion], in Body Regions (PMID 30886012)
- SER-5 protein affects the reaction [glyceryl 2-arachidonate results in decreased forward locomotion], in Body Regions (PMID 30886012)
- SER-7 protein affects the reaction [glyceryl 2-arachidonate results in decreased forward locomotion], in Body Regions (PMID 30886012)
- [Serotonin co-treated with Dopamine] inhibits the reaction [CAT-4 protein affects the reaction [glyceryl 2-arachidonate results in decreased forward locomotion]], in Body Regions (PMID 30886012)
- Serotonin inhibits the reaction [CAT-4 protein affects the reaction [glyceryl 2-arachidonate results in decreased forward locomotion]], in Body Regions (PMID 30886012)
- TPH-1 protein affects the reaction [glyceryl 2-arachidonate results in decreased forward locomotion], in Body Regions (PMID 30886012)
- TRP-4 protein affects the reaction [glyceryl 2-arachidonate results in decreased forward locomotion], in Body Regions (PMID 30886012)
- glyceryl 2-arachidonate results in decreased locomotory behavior, in Body Regions (PMID 28188220)
- MOD-5 gene mutant form promotes the reaction [glyceryl 2-arachidonate results in decreased locomotory behavior], in Body Regions (PMID 28188220)
- OCTR-1 gene mutant form inhibits the reaction [glyceryl 2-arachidonate results in decreased locomotory behavior], in Body Regions (PMID 28188220)
- SER-4 gene mutant form inhibits the reaction [glyceryl 2-arachidonate results in decreased locomotory behavior], in Body Regions (PMID 28188220)
- TPH-1 gene mutant form inhibits the reaction [glyceryl 2-arachidonate results in decreased locomotory behavior], in Body Regions (PMID 28188220)
- glyceryl 2-arachidonate results in increased negative regulation of feeding behavior, in Stomatognathic System (PMID 28188220)
- NPR-19 gene mutant form inhibits the reaction [glyceryl 2-arachidonate results in increased negative regulation of feeding behavior], in Stomatognathic System (PMID 28188220)
- glyceryl 2-arachidonate results in increased negative regulation of pharyngeal pumping, in Stomatognathic System (PMID 28188220)
- NPR-19 gene mutant form inhibits the reaction [glyceryl 2-arachidonate results in increased negative regulation of pharyngeal pumping], in Stomatognathic System (PMID 28188220)
- [glyceryl 2-arachidonate binds to and results in increased activity of NPR-19 protein] which results in increased positive regulation of G protein-coupled receptor signaling pathway, in Oocytes (PMID 28188220)
- [glyceryl 2-arachidonate binds to and results in increased activity of OCTR-1 protein] which results in increased positive regulation of G protein-coupled receptor signaling pathway, in Oocytes (PMID 28188220)
- glyceryl 2-arachidonate results in increased serotonin metabolic process, in Tissues (PMID 28188220)
- [glyceryl 2-arachidonate results in increased serotonin metabolic process] which results in increased abundance of Serotonin, in Tissues (PMID 28188220)
